slc26a2 (ZFIN:ZDB-GENE-030717-3)
GO-CAM causal activity model. Organism: Danio rerio.

Annotated activities:
- slc26a2 acts causally upstream of or within neuromast development [mutant phenotype: PMID 26375458]
- slc26a2 acts causally upstream of or within otolith morphogenesis [mutant phenotype: PMID 26375458]
- slc26a2 acts causally upstream of or within swimming behavior [mutant phenotype: PMID 26375458]
- slc26a2 acts causally upstream of or within auditory receptor cell development [mutant phenotype: PMID 26375458]
- slc26a2 acts causally upstream of or within sensory perception of sound [mutant phenotype: PMID 26375458]